MNXR167930: reaction in the MetaNetX namespace

Reaction: (5Z,8Z,11Z,14Z)-eicosatetraenoate + 1-(5Z,8Z,11Z,14Z-eicosatetraenoyl)-sn-glycero-3-phosphocholine + H(+) = 1,2-di-(5Z,8Z,11Z,14Z-eicosatetraenoyl)-sn-glycero-3-phosphocholine + H2O
Mass and charge balanced.
Compounds:
- (5Z,8Z,11Z,14Z)-eicosatetraenoate (MNXM1107770; chebi:32395), C20H31O2, charge -1, SMILES CCCCC/C=C\C/C=C\C/C=C\C/C=C\CCCC(=O)[O-]
- 1-(5Z,8Z,11Z,14Z-eicosatetraenoyl)-sn-glycero-3-phosphocholine (MNXM167078; chebi:74344), C28H50NO7P, charge 0, SMILES CCCCC/C=C\C/C=C\C/C=C\C/C=C\CCCC(=O)OC[C@@H](O)COP(=O)([O-])OCC[N+](C)(C)C
- H(+) (MNXM1; mnx:PROTON), H, charge 1, SMILES [H+]
- 1,2-di-(5Z,8Z,11Z,14Z-eicosatetraenoyl)-sn-glycero-3-phosphocholine (MNXM32117; chebi:60657), C48H80NO8P, charge 0, SMILES CCCCC/C=C\C/C=C\C/C=C\C/C=C\CCCC(=O)OC[C@H](COP(=O)([O-])OCC[N+](C)(C)C)OC(=O)CCC/C=C\C/C=C\C/C=C\C/C=C\CCCCC
- H2O (WATER; mnx:WATER), H2O, charge 0, SMILES [H]O[H]

The same reaction in each source database:
- Rhea 41075: 1,2-di-(5Z,8Z,11Z,14Z-eicosatetraenoyl)-sn-glycero-3-phosphocholine + H2O = 1-(5Z,8Z,11Z,14Z-eicosatetraenoyl)-sn-glycero-3-phosphocholine + (5Z,8Z,11Z,14Z)-eicosatetraenoate + H(+)
